ZDB-PUB-190613-3 nup214 regulation of notch signaling
Organism: Danio rerio
Type: Gene Ontology causal activity model
Gene products: nup214

Activities:
1. activity of nup214 [PMID 31186352]
   is causally upstream of or within, negative effect (-) Notch signaling pathway [PMID 31186352]